Tetrahydrofolate interconversion in Pseudomonas putida (strain GB-1)

Class: One-carbon metabolism

Member: Bifunctional protein FolD 1, gene folD1 (PputGB1_1899), UniProt B0KJG3, EC 1.5.1.5, 3.5.4.9
  (6R)-5,10-methylene-5,6,7,8-tetrahydrofolate + NADP(+) = (6R)-5,10-methenyltetrahydrofolate + NADPH [RHEA:22812]
  (6R)-5,10-methenyltetrahydrofolate + H2O = (6R)-10-formyltetrahydrofolate + H(+) [RHEA:23700]
  Evidence for the pathway: by sequence model
Member: Bifunctional protein FolD 2, gene folD2 (PputGB1_2105), UniProt B0KLM9, EC 1.5.1.5, 3.5.4.9
  (6R)-5,10-methylene-5,6,7,8-tetrahydrofolate + NADP(+) = (6R)-5,10-methenyltetrahydrofolate + NADPH [RHEA:22812]
  (6R)-5,10-methenyltetrahydrofolate + H2O = (6R)-10-formyltetrahydrofolate + H(+) [RHEA:23700]
  Function: Catalyzes the oxidation of 5,10-methylenetetrahydrofolate to 5,10-methenyltetrahydrofolate and then the hydrolysis of 5,10-methenyltetrahydrofolate to 10-formyltetrahydrofolate.
  Evidence for the pathway: by sequence model
